# Kitasamycin (JP18/USAN)
KEGG drug D02269
Also called: Leucomycin (TN)

Properties
Formula: C35H57NO13(R1)(R2)
Source: Streptomyces kitasatoensis

Efficacy
Antibacterial, Protein biosynthesis inhibitor

Targets
50S ribosomal subunit

Pathways of the targets
Ribosome (ko03010)

Class
Antibacterial
DG01551  Macrolide antibiotic
DG01876  16-Membered ring macrolide antibiotic

Classification
Drug groups > Antibacterial > DG01551  Macrolide antibiotic > DG01876  16-Membered ring macrolide antibiotic > DG01203  Kitasamycin
Antimicrobials > Antibacterials > Protein biosynthesis inhibitor > Macrolide
Drugs listed in the Japanese Pharmacopoeia > Chemicals

Comment
R1,R2: See Kitasamycin
Same as: C14064
Chemical structure group: DG01203

Cross-references
CAS: 1392-21-8
PubChem: 7849328
ChEBI: 31753
NIKKAJI: J870B
